Reactions of EC class 1.17.4 outside named pathways (BKMS-react)

- ribonucleoside-triphosphate reductase (thioredoxin) (EC 1.17.4.2): 2'-deoxyribonucleoside triphosphate + oxidized thioredoxin + H2O = ribonucleoside triphosphate + reduced thioredoxin
   note: general reaction (see R02014, R02020, R02022 and R02023); natural substrates, generic, nucleotide
   ids: KEGG R04315; MetaCyc 1.17.4.2-RXN; BRENDA BR40369,BS287778,BS287786
- ribonucleoside-diphosphate reductase (EC 1.17.4.1): 2'-deoxyribonucleoside 5'-diphosphate + thioredoxin disulfide + H2O = ribonucleoside 5'-diphosphate + thioredoxin
   note: general reaction (see R02017, R02018, R02019 and R02024); natural substrates, generic, nucleotide
   ids: KEGG R04294; MetaCyc RIBONUCLEOSIDE-DIP-REDUCTI-RXN; BRENDA BR40370
- vitamin-K-epoxide reductase (warfarin-insensitive) (EC 1.17.4.5): 2,3-epoxy-2,3-dihydro-2-methyl-3-phytyl-1,4-naphthoquinone + 1,4-dithiothreitol = 3-hydroxy-2-methyl-3-phytyl-2,3-dihydronaphthoquinone + oxidized dithiothreitol
   note: In the reverse reaction, vitamin K 2,3-epoxide is reduced to 3-   hydroxy- (and 2-hydroxy-) vitamin K   Ref:1. Arch Biochem Biophys 1984; 228(2): 480-492   see R05830; natural substrates, generic
   ids: KEGG R03512; MetaCyc 1.1.4.2-RXN; BRENDA BS188902
- vitamin-K-epoxide reductase (warfarin-sensitive) (EC 1.17.4.4); vitamin-K-epoxide reductase (warfarin-insensitive) (EC 1.17.4.5): 2,3-epoxy-2,3-dihydro-2-methyl-3-phytyl-1,4-naphthoquinone + 1,4-dithiothreitol = 2-hydroxy-2-methyl-3-phytyl-2,3-dihydronaphthoquinone + oxidized dithiothreitol
   note: see R03512; natural substrates, generic
   ids: KEGG R05830; MetaCyc RXN-19923; BRENDA BS386050
- vitamin-K-epoxide reductase (warfarin-sensitive) (EC 1.17.4.4): Vitamin K + Oxidized dithiothreitol + H2O <=> Vitamin K epoxide + Dithiothreitol
   note: general reaction (see R03511 R09992); natural substrates
   ids: KEGG R03645
- vitamin-K-epoxide reductase (warfarin-sensitive) (EC 1.17.4.4): 2,3-Epoxymenaquinone + Dithiothreitol <=> Menaquinone + Oxidized dithiothreitol + H2O
   note: natural substrates
   ids: 
- ribonucleoside-diphosphate reductase (EC 1.17.4.1): 5-Fluorodeoxyuridine diphosphate + Thioredoxin disulfide + H2O <=> 5-Fluorouridine diphosphate + Thioredoxin
   note: natural substrates
   ids: 
- ribonucleoside-diphosphate reductase (EC 1.17.4.1): nucleoside 5'-diphosphate + NrdH-redoxin = 2'-deoxynucleoside 5'-diphosphate + NrdH-redoxin disulfide + H2O
   note: natural substrates, nucleotide
   ids: BRENDA BS415700
- ribonucleoside-triphosphate reductase (thioredoxin) (EC 1.17.4.2): nucleoside 5'-triphosphate + formate = 2'-deoxynucleoside 5'-triphosphate + H2O
   note: natural substrates, nucleotide
   ids: BRENDA BS415702
- vitamin-K-epoxide reductase (warfarin-insensitive) (EC 1.17.4.5): 3-hydroxy-2-methyl-3-phytyl-2,3-dihydro-1,4-naphthoquinone + oxidized dithiothreitol = 2,3-epoxy-2-methyl-3-phytyl-2,3-dihydro-1,4-naphthoquinone + 1,4-dithiothreitol
   note: natural substrates, generic
   ids: BRENDA BR29367